Pathway figure: Pathway map of the Prtostaglandin E2 receptor signaling
Paper: CUSTOMIZED PCR-ARRAY ANALYSIS INFORMED BY GENE-CHIP MICROARRAY AND BIOLOGICAL HYPOTHESIS REVEALS PATHWAYS INVOLVED IN LUNG INFLAMMATORY RESPONSE TO TITANIUM DIOXIDE IN PREGNANCY. Denise P. Lamoureux, et al. J Toxicol Environ Health A. ;73(9):596-606. PMC4427840, F4
Candidate Homo sapiens genes, from OCR of the figure and alias matching: HRAS, MT-CO1, CREM, CREB1, CCR5, CD4, HGF

Caption: Pathway map of the Prtostaglandin E2 receptor signaling. Many of the genes identified as significantly different in our dataset are involved in this pathway. These differentially expressed factors from experimental data are depicted as white columns with red bars, the height of the red bar is proportionate to the fold change as a result of TiO2 exposure in pregnant (left) vs normal (right) mice.
